MNXR128971: glucosaminate ammonia-lyase

Reaction: (4S,5R)-4,5,6-trihydroxy-2-iminohexanoate = (2Z,4S,5R)-2-amino-4,5,6-trihydroxyhex-2-enoate
Mass and charge balanced.
Compounds:
- (4S,5R)-4,5,6-trihydroxy-2-iminohexanoate (MNXM146325; chebi:131707), C6H11NO5, charge 0, SMILES [NH2+]=C(C[C@H](O)[C@H](O)CO)C(=O)[O-]
- (2Z,4S,5R)-2-amino-4,5,6-trihydroxyhex-2-enoate (MNXM162603; chebi:131706), C6H11NO5, charge 0, SMILES [NH3+]/C(=C\[C@H](O)[C@H](O)CO)C(=O)[O-]
EC numbers: 4.3.1.9 (glucosaminate ammonia-lyase)

The same reaction in each source database:
- KEGG R10774: (2Z,4S,5R)-2-Amino-4,5,6-trihydroxyhex-2-enoate <=> (4S,5R)-4,5,6-Trihydroxy-2-iminohexanoate
- MetaCyc RXN-15572: (2Z,4S,5R)-2-amino-4,5,6-trihydroxyhex-2-enoate => (4S,5R)-4,5,6-trihydroxy-2-iminohexanoate
- Rhea 49540: (2Z,4S,5R)-2-amino-4,5,6-trihydroxyhex-2-enoate = (4S,5R)-4,5,6-trihydroxy-2-iminohexanoate
- ModelSEED rxn44856: (2Z,4S,5R)-2-amino-4,5,6-trihydroxyhex-2-enoate = (4S,5R)-4,5,6-trihydroxy-2-iminohexanoate
